Pathway figure: p27 in cell-cycle regulation
Paper: The non-canonical functions of p27Kip1 in normal and tumor biology. Savitha S. Sharma, et al. Cell Cycle. 2016;15(9):1189-1201. PMC4889241, F4
Candidate Homo sapiens genes, from OCR of the figure and alias matching: GRB2, MCM7, RHO, CCNF, E2F4

Caption: p27 in cell-cycle regulation. In addition to inhibition of cyclin-CDK activities, p27 also contributes to regulation of the cell-cycle by non-canonical means. (a) p27 is a RNA-binding protein. In contact-inhibited cells, cytoplasmic p27 directly binds and stabilizes miR-223. High levels of miR-223 then target E2F1 mRNA and thereby promote cell cycle arrest. (b) p27 also contributes to G0-G1 arrest by functioning as a transcriptional co-repressor in a CDK-independent fashion. On the promotors of specific target-genes it associates with p130/E2F4 complex and facilitates gene repression by recruiting co-repressors such as HDAC1 and mSIN3A. (c and d) p27 controls activation of MAPK pathway in a CDK-independent manner to regulate cell cycle entry. (c) In mitogen-stimulated quiescent cells, p27 is rapidly exported to the cytoplasm where it binds free GRB2 to limit GRB2-SOS complex formation and thus has the potential to attenuate MAPK activation. (d) In mitogen-stimulated cells, p27 sequesters stathmin to counteract its microtubule-destabilizing activity. The resulting enhanced microtubule-stability facilitates increased endocytic-trafficking of H-Ras and its ubiquitination, leading to attenuation of H-Ras –MAPK signaling and inhibition of cell cycle entry. (e) p27 interacts in a CDK-independent fashion with MCM7, a key component of the pre-replication complex that is assembled at the origins of replication. This interaction might prevent premature firing of the origins in late G1. (f) p27 sequesters cyclin F in a CDK-independent manner and antagonizes the cyclin F-mediated degradation of CP110 resulting in centrosome amplification and mitotic catastrophe. (g) Citron kinase (Citron-K) is essential for cytokinesis; p27 interferes with normal cytokinesis by interacting with citron-K and preventing its activation by RhoA.
